hsa-miR-6762-3p
Homo sapiens, miRTarBase

Content: experimentally tested microRNA to target interactions; genes are those of the organism named

Weak evidence from HITS-CLIP, PMID 19536157 (6):
KREMEN1, NIPBL, RAC3, RAD50, VPS53, ZNF85

Weak evidence from HITS-CLIP, PMID 23313552 (3):
- C6orf141 (chromosome 6 open reading frame 141)
- ZNF33A (zinc finger protein 33A)
- IGF1R (insulin like growth factor 1 receptor)

Weak evidence from HITS-CLIP, PMID 23824327 (8):
C2orf68, CREG2, PSD4, STAT3, FBXW8, SRRM4, IPO9, ZNF610

Weak evidence from HITS-CLIP, PMID 27418678 (1):
NCOA1

Weak evidence from HITS-CLIP, PMID 28735896 (1):
- ANKLE1 (ankyrin repeat and LEM domain containing 1)

Weak evidence from PAR-CLIP, PMID 20371350 (3):
- PTBP1 (polypyrimidine tract binding protein 1)
- RNF4 (ring finger protein 4)
- SECISBP2L (SECIS binding protein 2 like)

Weak evidence from PAR-CLIP, PMID 22012620 (3):
- TRIM4 (tripartite motif containing 4)
- SLC1A7 (solute carrier family 1 member 7)
- CCN1 (cellular communication network factor 1)

Weak evidence from PAR-CLIP, PMID 22100165 (1):
SGCD

Weak evidence from PAR-CLIP, PMID 22291592 (2):
TXNRD2, UNC5C

Weak evidence from PAR-CLIP, PMID 23446348 (6):
GIGYF1 GPT2 HNRNPF IL5 ORC5 SV2B

Weak evidence from PAR-CLIP, PMID 23592263 (6):
CCNF, IRAG1, MAZ, MLEC, TMED10, ZNF644

Weak evidence from PAR-CLIP, PMID 26701625 (9):
BARX2 LMNB2 MAP4 NACC1 NFIX SDHAF2 SEC22C SLC7A5 ZNF609
